Pathway figure: Extracellular Vesicles as Mediators of Therapy Resistance in the Breast Cancer Microenvironment
Paper: Extracellular Vesicles as Mediators of Therapy Resistance in the Breast Cancer Microenvironment. Mark Samuels, et al. Biomolecules. 2022 Jan;12(1):132. PMC8773878, F5
Candidate Homo sapiens genes, from OCR of the figure and alias matching: EGFR, CD4, CD80, CD40, CD28
Candidate Mus musculus genes, from OCR of the figure and alias matching: Egfr, Cd4, Cd80, Cd40, Cd28

Caption: Extracellular Vesicle-Based Cancer Immunotherapies. (a) Tumour-derived EVs carrying tumour-specific and tumour-associated antigens (TAAs) and modified breast tumour-derived exosomes (TEX) with miR-155, miR-142, and let-7i, may be reasonably used as sources to stimulate T cells and dendritic cells (DCs) against cancer cells. (b) EVs have been genetically engineered for displaying specific monoclonal antibodies on their surface, such as anti-CD3 and anti-HER2 (human epidermal growth factor receptor 2) or anti-EGFR (epidermal growth factor receptor) resulting in novel synthetic multivalent antibodies retargeted exosomes (SMART-EXO) that can simultaneously target immune and cancer cells. (c) A novel HER2-specific exosome-T vaccine using polyclonal CD4+ T cells armed with exosomes derived from HER2-specific DCs (EXO-T) has been developed. Distinct three signals derived from novel EXO-T vaccine include (1) exosomal pMHC-I/TCR, (2) exosomal CD80/CD28 and T cell CD40L/CD40 (for T-cell memory formation), and (3) T-cell cytokine IL-2 (for T-cell proliferation). Conversion of exhausted CD8+ CTLs (cytotoxic T lymphocytes) within tumours by EXO-T cells via a T cell CD40L/CD40-activated mTORC1 pathway can also occur.
